Schematic outline of the salinity-induced response pathway based on proteome, gene expression, and physiological changes in chickpea leaves
Comparative proteomics and gene expression analyses revealed responsive proteins and mechanisms for salt tolerance in chickpea genotypes. Mohammad Arefian, et al. BMC Plant Biol. 2019;19:300. PMC6617847, F5

Schematic outline of the salinity-induced response pathway based on proteome, gene expression, and physiological changes in chickpea leaves. Numbers in yellow circles are corresponding to the protein(s) mentioned in Table . Blue arrows indicate induction or increase; red arrows indicate repression or decrease, and dotted arrows indicate possible or reversible alterations. Salinity activates several signaling cascades, regulates gene expression, and promotes regulatory and functional protein biosynthesis, in which the main role of ROS, antioxidants, and chaperones under saline condition is presented. Tolerant seedlings inhibited or decreased major metabolic pathways (i.e., photosynthesis, photorespiration, TCA cycle, and amino acid metabolism) less than susceptible seedlings to provide more energy and other compatible metabolites. Importantly, salt tolerance relies on higher transporter activities to remove H2O2, Na+, etc., and enhance osmotic regulation, and membrane and cell wall re-modulation to cope with the stress

Automatic matches of the figure's words to Homo sapiens gene names (unchecked): MYB, MYC, AVP, GRP
